SEED subsystem: Tryptophan catabolism

Functional roles, each with the reactions it catalyses.

Acetaldehyde dehydrogenase (EC 1.2.1.10)
  rxn00171: NAD + CoA + Acetaldehyde <=> NADH + Acetyl-CoA + H+
Tryptophan 2,3-dioxygenase (EC 1.13.11.11)
  rxn00478: O2 + L-Tryptophan => N-Formylkynurenine
Kynurenine formamidase (EC 3.5.1.9)
  rxn01437: H2O + N-Formylkynurenine => Formate + H+ + L-Kynurenine
Kynurenine formamidase, bacterial (EC 3.5.1.9)
  rxn01437: H2O + N-Formylkynurenine => Formate + H+ + L-Kynurenine
Kynurenine 3-monooxygenase (EC 1.14.13.9)
  rxn01438: NADPH + O2 + H+ + L-Kynurenine => H2O + NADP + 3-Hydroxy-L-kynurenine
Kynureninase (EC 3.7.1.3)
  rxn01930: H2O + 3-Hydroxy-L-kynurenine => L-Alanine + H+ + 3-Hydroxyanthranilate
3-hydroxyanthranilate 3,4-dioxygenase (EC 1.13.11.6)
  rxn01927: O2 + 3-Hydroxyanthranilate => 2-Amino-3-carboxymuconate semialdehyde
  rxn02989: 2-Amino-3-carboxymuconate semialdehyde => H2O + H+ + Quinolinate
4-hydroxy-2-oxovalerate aldolase (EC 4.1.3.-)
  rxn00540: Pyruvate + Acetaldehyde <=> 4-Hydroxy-2-oxovalerate
2-keto-4-pentenoate hydratase (EC 4.2.1.-)
  rxn01893: H2O + Oxopent-4-enoate <=> 4-Hydroxy-2-oxovalerate

Class: Amino Acids and Derivatives > Aromatic amino acids and derivatives